2-chloro-3-methyl-dienelactone (cpd22847) in ModelSEED biochemistry

formula C7H4ClO4, charge -1, mass 188.0; SMILES CC1=C(Cl)C(=O)O/C1=C/C(=O)[O-]; InChIKey QSJKYXQBAJXGNN-DUXPYHPUSA-M

MetaCyc CPD-10848

Formed in:
- 2,5-dichloro-3-methyl-muconolactone <=> H+ + Cl- + 2-chloro-3-methyl-dienelactone (rxn20859)
- H+ + 2-chloro-3-methyl-maleylacetate => H2O + 2-chloro-3-methyl-dienelactone (rxn20860)
- 3,6-dichloro-3a-methyl-dihydro-3H-furo[3,2-b]furan-2,5-dione <=> 2 H+ + Cl- + 2-chloro-3-methyl-dienelactone (rxn40839)